Equation: luteolin + UDP-alpha-D-glucuronate = luteolin 7-O-beta-D-glucuronide + UDP + H(+)
Left side:
- luteolin [luteolin-7-olate]: CHEBI:57545; formula C15H9O6, charge -1; SMILES O=c1cc(-c2ccc(O)c(O)c2)oc2cc([O-])cc(O)c12
- UDP-alpha-D-glucuronate [UDP-α-D-glucuronate(3−)]: CHEBI:58052; formula C15H19N2O18P2, charge -3; SMILES O=C([O-])[C@H]1O[C@H](OP(=O)([O-])OP(=O)([O-])OC[C@H]2O[C@@H](n3ccc(=O)[nH]c3=O)[C@H](O)[C@@H]2O)[C@H](O)[C@@H](O)[C@@H]1O
Right side:
- luteolin 7-O-beta-D-glucuronide [luteolin 7-O-β-D-glucosiduronate(2−)]: CHEBI:77671; formula C21H16O12, charge -2; SMILES O=C([O-])[C@H]1O[C@@H](Oc2cc([O-])c3c(=O)cc(-c4ccc(O)c(O)c4)oc3c2)[C@H](O)[C@@H](O)[C@@H]1O
- UDP [UDP(3−)]: CHEBI:58223; formula C9H11N2O12P2, charge -3; SMILES O=c1ccn([C@@H]2O[C@H](COP(=O)([O-])OP(=O)([O-])[O-])[C@@H](O)[C@H]2O)c(=O)[nH]1
- H(+) [hydron]: CHEBI:15378; formula H, charge 1; SMILES [H+]
Reaction SMILES (left to right): O=C1C=C(C2=CC=C(O)C(O)=C2)OC2=CC([O-])=CC(O)=C12.O=C1C=CN([C@@H]2O[C@H](COP(=O)([O-])OP(=O)([O-])O[C@H]3O[C@H](C(=O)[O-])[C@@H](O)[C@H](O)[C@H]3O)[C@@H](O)[C@H]2O)C(=O)N1>>O=C1C=C(C2=CC=C(O)C(O)=C2)OC2=C1C([O-])=CC(O[C@@H]1O[C@H](C(=O)[O-])[C@@H](O)[C@H](O)[C@H]1O)=C2.O=C1C=CN([C@@H]2O[C@H](COP(=O)([O-])OP(=O)([O-])[O-])[C@@H](O)[C@H]2O)C(=O)N1.[H+]
Status: approved, chemically balanced.
Specific form of: alcohol glucuronate acceptor + UDP-alpha-D-glucuronate = a beta-D-glucuronoside + UDP + H(+) (RHEA:63692)

Enzyme classification: EC 2.4.1.189, luteolin 7-O-glucuronosyltransferase
Gene Ontology function: GO:0050064 luteolin 7-O-glucuronosyltransferase activity
Cross-references: MetaCyc LUTEOLIN-7-O-GLUCORONOSYLTRANSFERASE-RXN; KEGG R03589
Comment: Published in: Schulz, M. and Weissenböck, G. 3 specific UDP-glucuronate-flavone-glucuronosyl-transferases from primary leaves of Secale cereale. Phytochemistry 27 (1988) 1261–1267.
Rhea entry RHEA:10568.
